Subunit: GDI1
Organism: Homo sapiens

Complexes listed under this subunit:
- HT_DM_Cluster50: SCO2, SCO1, RAB3D, RAB3A, RAB3B, GDI1, RABIF, GDI2, RAB8A, RAB10, TMEM115, RAB35, RAB8B, RAB3C, TMX2 [Compleat; PMID 22036573]